Organism: Gloeobacter violaceus (strain ATCC 29082 / PCC 7421)

Sub-pathway: L-glutamate 5-semialdehyde from L-glutamate
Step 1 of 2: Glutamate 5-kinase, gene proB (gll0069), UniProt Q7NPI6, EC 2.7.2.11
  L-glutamate + ATP = L-glutamyl 5-phosphate + ADP [RHEA:14877]
  Location: Cytoplasm
  Evidence for the pathway: by sequence model
Step 2 of 2: Gamma-glutamyl phosphate reductase, gene proA (gll3923), UniProt Q7NEF6, EC 1.2.1.41
  L-glutamate 5-semialdehyde + phosphate + NADP(+) = L-glutamyl 5-phosphate + NADPH + H(+) [RHEA:19541]
  Location: Cytoplasm
  Evidence for the pathway: by sequence model

Pathway: L-proline biosynthesis (amino-acid biosynthesis) in Gloeobacter violaceus (strain ATCC 29082 / PCC 7421).
